KEGG pathway analysis of differentially regulated genes in MCF7 cells after treatment with isopicrinine alkaloid, depicting the affected genes that play significant role in cell cycle and cell proliferation
Gene Expression Profiling to Delineate the Anticancer Potential of a New Alkaloid Isopicrinine From Rhazya stricta. Nahid H. Hajrah, et al. Integr Cancer Ther. 2020;19:1534735420920711. PMC7262827, F6

KEGG pathway analysis of differentially regulated genes in MCF7 cells after treatment with isopicrinine alkaloid, depicting the affected genes that play significant role in cell cycle and cell proliferation. Modulated genes are marked with red star.

Automatic matches of the figure's words to Homo sapiens gene names (unchecked): E2F4, SMAD2, SMAD3, SMAD4, GSK3B, SKP2, BUB1, PCNA, CDK2, CDK7, MYT1, DBF4, ORC3
